Pathway figure: Sterol reductases in cholesterol biosynthesis
Paper: Twin enzymes, divergent control: The cholesterogenic enzymes DHCR14 and LBR are differentially regulated transcriptionally and post-translationally. Isabelle M. Capell-Hattam, et al. J Biol Chem. 2020 Feb 28;295(9):2850-2865. PMC7049974, F1
Possible Homo sapiens genes, matched automatically to the figure's text: DHCR24, LBR, DHCR7

Caption: Sterol reductases in cholesterol biosynthesis. Four sterol reductases, DHCR24, DHCR7, DHCR14, and LBR, catalyze three distinct reactions in cholesterol synthesis. In the Bloch pathway, LBR or DHCR14 first reduces the C(14–15) double bond. Then DHCR7 and DHCR24 act consecutively to form cholesterol. In the Kandutsch–Russell pathway, DHCR24 acts first, followed by LBR or DHCR14 and DHCR7 as the terminal enzyme. In addition to these two defined pathways, DHCR24 can shunt intermediates from the Bloch pathway into the Kandutsch–Russell pathway at any point. Dashed arrows represent multiple enzymatic steps. The purple box indicates the C(14–15) bond on FF-MAS and T-MAS, the reaction catalyzed by DHCR14 and LBR. The green box indicates the C(24–25) bond on sterol intermediates, the reaction catalyzed by DHCR24 at numerous steps in the pathway. The red box indicates the C(7–8) bond on 7DHC and cholesterol, the reaction catalyzed by DHCR7.
